Enzyme: PPP2R5C
Organism: Homo sapiens
Modification: dephosphorylation
Protein name: Serine/threonine-protein phosphatase 2A 56 kDa regulatory subunit gamma isoform

Substrates and sites (the sources may list a subunit or partner of the modifying enzyme):
1. ATF1: Ser36 [SIGNOR; PMID 20730097]; Ser38 [SIGNOR; PMID 20730097]; Ser41 [SIGNOR; PMID 20730097]; Ser44 [SIGNOR; PMID 20730097]
2. TP53: Thr55 [SIGNOR; PMID 17245430]